Reaction: H2O + O2 + 4-[[(7S)-7-Hydroxy-6,7-dihydro-5H-cyclopenta[d]pyrimidin-4-yl]amino]benzonitrile <-> H2O2 + 4-[[(7S)-7-Hydroxy-6,7-dihydro-5H-cyclopenta[d]pyrimidin-2-one-4-yl]amino]benzonitrile (SABIO-RK)
MetaNetX Reaction: MNXR130169

Rattus norvegicus: aldehyde oxidase (EC 1.2.3.1), Aox1 (Q9Z0U5). Source: Genetic polymorphism of aldehyde oxidase in Donryu rats (PMID 17293383).
  - O2 + 4-[[(7S)-7-Hydroxy-6,7-dihydro-5H-cyclopenta[d]pyrimidin-4-yl]amino]benzonitrile + H2O => H2O2 + 4-[[(7S)-7-Hydroxy-6,7-dihydro-5H-cyclopenta[d]pyrimidin-2-one-4-yl]amino]benzonitrile; tissue liver; cofactor Molybdenum, Iron-sulfur, FAD; rate law Michaelis-Menten; pH 7.4, 37 °C; Vmax/Km(4-[[(7S)-7-Hydroxy-6,7-dihydro-5H-cyclopenta[d]pyrimidin-4-yl]amino]benzonitrile) 0.06167 l g^-1 s^-1, concentration(unknown compound) 8 mg/ml, Vmax 5.55e-09 mol s^-1 g^-1, Km(4-[[(7S)-7-Hydroxy-6,7-dihydro-5H-cyclopenta[d]pyrimidin-4-yl]amino]benzonitrile) 9e-05 M, concentration(4-[[(7S)-7-Hydroxy-6,7-dihydro-5H-cyclopenta[d]pyrimidin-4-yl]amino]benzonitrile) 3.1e-06 to 0.0002 M
  - 4-[[(7S)-7-Hydroxy-6,7-dihydro-5H-cyclopenta[d]pyrimidin-4-yl]amino]benzonitrile + O2 + H2O => 4-[[(7S)-7-Hydroxy-6,7-dihydro-5H-cyclopenta[d]pyrimidin-2-one-4-yl]amino]benzonitrile + H2O2; tissue liver; cofactor Molybdenum, FAD, Iron-sulfur; rate law Michaelis-Menten; pH 7.4, 37 °C; concentration(4-[[(7S)-7-Hydroxy-6,7-dihydro-5H-cyclopenta[d]pyrimidin-4-yl]amino]benzonitrile) 3.1e-06 to 0.0002 M, Km(4-[[(7S)-7-Hydroxy-6,7-dihydro-5H-cyclopenta[d]pyrimidin-4-yl]amino]benzonitrile) 8.67e-05 M, concentration(unknown compound) 8 mg/ml, Vmax 3.7e-09 mol s^-1 g^-1, Vmax/Km(4-[[(7S)-7-Hydroxy-6,7-dihydro-5H-cyclopenta[d]pyrimidin-4-yl]amino]benzonitrile) 0.04267 l g^-1 s^-1
  - H2O + 4-[[(7S)-7-Hydroxy-6,7-dihydro-5H-cyclopenta[d]pyrimidin-4-yl]amino]benzonitrile + O2 => H2O2 + 4-[[(7S)-7-Hydroxy-6,7-dihydro-5H-cyclopenta[d]pyrimidin-2-one-4-yl]amino]benzonitrile; tissue liver; cofactor Molybdenum, FAD, Iron-sulfur; rate law Michaelis-Menten; pH 7.4, 37 °C; Vmax 8.5e-11 ± 3.833e-12 mol s^-1 g^-1, Km(4-[[(7S)-7-Hydroxy-6,7-dihydro-5H-cyclopenta[d]pyrimidin-4-yl]amino]benzonitrile) 8.7e-05 ± 5.63e-06 M, concentration(unknown compound) 8 mg/ml, Vmax/Km(4-[[(7S)-7-Hydroxy-6,7-dihydro-5H-cyclopenta[d]pyrimidin-4-yl]amino]benzonitrile) 0.001117 ± 6.667e-05 l g^-1 s^-1, concentration(4-[[(7S)-7-Hydroxy-6,7-dihydro-5H-cyclopenta[d]pyrimidin-4-yl]amino]benzonitrile) 3.1e-06 to 0.0002 M
  - O2 + 4-[[(7S)-7-Hydroxy-6,7-dihydro-5H-cyclopenta[d]pyrimidin-4-yl]amino]benzonitrile + H2O => 4-[[(7S)-7-Hydroxy-6,7-dihydro-5H-cyclopenta[d]pyrimidin-2-one-4-yl]amino]benzonitrile + H2O2; tissue liver; cofactor FAD, Iron-sulfur, Molybdenum; rate law Michaelis-Menten; pH 7.4, 37 °C; concentration(unknown compound) 8 mg/ml, Vmax/Km(4-[[(7S)-7-Hydroxy-6,7-dihydro-5H-cyclopenta[d]pyrimidin-4-yl]amino]benzonitrile) 0.001167 ± 8.333e-05 l g^-1 s^-1, concentration(4-[[(7S)-7-Hydroxy-6,7-dihydro-5H-cyclopenta[d]pyrimidin-4-yl]amino]benzonitrile) 3.1e-06 to 0.0002 M, Km(4-[[(7S)-7-Hydroxy-6,7-dihydro-5H-cyclopenta[d]pyrimidin-4-yl]amino]benzonitrile) 0.0001003 ± 1.55e-05 M, Vmax 1.117e-10 ± 1.25e-11 mol s^-1 g^-1
  - 4-[[(7S)-7-Hydroxy-6,7-dihydro-5H-cyclopenta[d]pyrimidin-4-yl]amino]benzonitrile + H2O + O2 => H2O2 + 4-[[(7S)-7-Hydroxy-6,7-dihydro-5H-cyclopenta[d]pyrimidin-2-one-4-yl]amino]benzonitrile; tissue liver; cofactor Molybdenum, FAD, Iron-sulfur; rate law Michaelis-Menten; pH 7.4, 37 °C; Vmax/Km(4-[[(7S)-7-Hydroxy-6,7-dihydro-5H-cyclopenta[d]pyrimidin-4-yl]amino]benzonitrile) 0.04 ± 0.003067 l g^-1 s^-1, Km(4-[[(7S)-7-Hydroxy-6,7-dihydro-5H-cyclopenta[d]pyrimidin-4-yl]amino]benzonitrile) 5.39e-05 ± 6.81e-06 M, concentration(4-[[(7S)-7-Hydroxy-6,7-dihydro-5H-cyclopenta[d]pyrimidin-4-yl]amino]benzonitrile) 3.1e-06 to 0.0002 M, concentration(unknown compound) 8 mg/ml, Vmax 2.083e-09 ± 1.112e-10 mol s^-1 g^-1
  - H2O + 4-[[(7S)-7-Hydroxy-6,7-dihydro-5H-cyclopenta[d]pyrimidin-4-yl]amino]benzonitrile + O2 => 4-[[(7S)-7-Hydroxy-6,7-dihydro-5H-cyclopenta[d]pyrimidin-2-one-4-yl]amino]benzonitrile + H2O2; tissue liver; cofactor FAD, Molybdenum, Iron-sulfur; rate law Michaelis-Menten; pH 7.4, 37 °C; Km(4-[[(7S)-7-Hydroxy-6,7-dihydro-5H-cyclopenta[d]pyrimidin-4-yl]amino]benzonitrile) 7.9e-05 ± 6.07e-06 M, concentration(4-[[(7S)-7-Hydroxy-6,7-dihydro-5H-cyclopenta[d]pyrimidin-4-yl]amino]benzonitrile) 3.1e-06 to 0.0002 M, Vmax 1.765e-09 ± 2.517e-10 mol s^-1 g^-1, Vmax/Km(4-[[(7S)-7-Hydroxy-6,7-dihydro-5H-cyclopenta[d]pyrimidin-4-yl]amino]benzonitrile) 0.02233 ± 0.001567 l g^-1 s^-1, concentration(unknown compound) 8 mg/ml